One subsystem of Published model iRS605_fixed, a genome-scale metabolic model of an organism that the file does not name: 3 reactions.
The model file names no subsystems; reactions are grouped by the subsystem or pathway that their identifiers have in BiGG, VMH, KEGG or MetaCyc, so a group may be only a fragment of its pathway.

- Cytidine + ITP -> CMP + H+ + IDP in the cytosol. cytidine kinase (ITP), no gene assigned.
- ATP + dUMP -> ADP + dUDP in the cytosol. uridylate kinase (dUMP), no gene assigned.
- ATP + dUMP <-> ADP + dUDP in the cytosol. uridylate kinase (dUMP), no gene assigned.

Subsystem: Nucleotide interconversion